Enzyme: flavone 7-O-beta-glucosyltransferase
EC 2.4.1.81
Class: Transferases > Glycosyltransferases > Hexosyltransferases
Systematic name: UDP-glucose:5,7,3',4'-tetrahydroxyflavone 7-O-beta-D-glucosyltransferase
Also called: UDP-glucose-apigenin beta-glucosyltransferase; UDP-glucose-luteolin beta-D-glucosyltransferase; uridine diphosphoglucose-luteolin glucosyltransferase; uridine diphosphoglucose-apigenin 7-O-glucosyltransferase; UDP-glucosyltransferase (ambiguous)

Reaction
  UDP-glucose + 5,7,3',4'-tetrahydroxyflavone = UDP + 7-O-beta-D-glucosyl-5,7,3',4'-tetrahydroxyflavone

Reactions in KEGG
  UDP-glucose + Apigenin <=> UDP + Apigenin 7-O-beta-D-glucoside (R03574)
  UDP-glucose + Luteolin <=> UDP + Luteolin 7-O-beta-D-glucoside (R03588)

Substrates
  UDP-glucose; 5,7,3',4'-tetrahydroxyflavone

Products
  UDP; 7-O-beta-D-glucosyl-5,7,3',4'-tetrahydroxyflavone

Pathways
  Flavone and flavonol biosynthesis (map00944)

Comment
  A number of flavones, flavanones and flavonols can function as acceptors. Different from EC 2.4.1.91 (flavonol 3-O-glucosyltransferase).

History
  EC 2.4.1.81 created 1976

References
  Sutter A et al. Purification and properties of an enzyme from cell suspension cultures of parsley catalyzing the transfer of D-glucose from UDP-D-glucose to flavonoids. Biochim Biophys Acta 258:71-87 (1972) PMID:5058406
